Possible Homo sapiens genes, matched automatically to the figure's text: TLR7, TLR9, TAB2, TAB1, IRAK4, TRAF6, MYD88, RELA, TLR6, TLR2, TIRAP, MAL, TLR4, TRAF3, IRF3, TLR3, TLR10

Caption: TLRs signaling. TIR domain-containing adaptors and TLR signaling. MyD88 is an essential TIR domain-containing adaptor for the induction of inflammatory cytokines via all the TLRs. Upon stimulation, MyD88 recruits IL-1 receptor-associated kinase (IRAK) to TLRs. IRAK is activated by phosphorylation and then dimerizes with TRAF6, leading to the activation of two distinct signaling pathways, finally activating MAPK and NF-kB to elicit proinflammatory cytokines. TIRAP/Mal is a second TIR domain-containing adaptor that specifically mediates the MyD88-dependent pathway via TLR2 and TLR4, While TRIF specifically participates in the MyD88-independent pathway mediated by TLR3 and TLR4, TLR2 leads to the complexity of signal pathway by forming tlr2-tlr1 and tlr2-tlr6 heterodimers and starts intracellular signal transduction. Both homodimers (TLR10/TLR10) and heterodimers (TLR10/TLR2) can recruit MyD88. TLR10 can reduce the production of IL-1β by directly inhibiting MyD88 or MAPK. Although several studies have suggested its inflammatory properties, TLR10 has also been shown to increase the production of IL-1Ra (an anti-inflammatory factor), but the underlying mechanism is still unclear, as indicated by question marks. Nucleic acids in endolysosomes activate TLR3, TLR7 or TLR9 and initiate different and overlapping signal cascades
Paper: Toll-like receptors and their role in neuropathic pain and migraine. Xuejiao Liu, et al. Mol Brain. 2022;15:73. PMC9392297, F2
Pathway figure: Toll-like receptors and their role in neuropathic pain and migraine
